MNXR114843: RXN-12350.c

Reaction: 6-Hydroxyferuloyl-CoA (MNXM10353) = 4 H(+) (MNXM1) + scopoletin (MNXM3357) + CoA (MNXM727276)
Mass and charge balanced.
Compounds:
- 6-Hydroxyferuloyl-CoA (MNXM10353; keggC:C21459), C31H44N7O20P3S, charge 0, SMILES COC1=C(O)C=C(O)C(/C=C/C(=O)SCCNC(=O)CCNC(=O)[C@H](O)C(C)(C)COP(=O)(O)OP(=O)(O)OC[C@H]2O[C@@H](N3C=NC4=C3N=CN=C4N)[C@H](O)[C@@H]2OP(=O)(O)O)=C1
- H(+) (MNXM1; mnx:PROTON), H, charge 1, SMILES [H+]
- scopoletin (MNXM3357; chebi:17488), C10H8O4, charge 0, SMILES COC1=C(O)C=C2OC(=O)C=CC2=C1
- CoA (MNXM727276; chebi:57287), C21H32N7O16P3S, charge -4, SMILES CC(C)(COP(=O)([O-])OP(=O)([O-])OC[C@H]1O[C@@H](N2C=NC3=C2N=CN=C3N)[C@H](O)[C@@H]1OP(=O)([O-])[O-])[C@@H](O)C(=O)NCCC(=O)NCCS

The same reaction in each source database:
- KEGG R11550: 6-Hydroxyferuloyl-CoA <=> Scopoletin + CoA
- MetaCyc RXN-12350: trans-6-hydroxyferuloyl-CoA => scopoletin + coenzyme A
- Rhea 57860: (E)-6-hydroxyferuloyl-CoA = scopoletin + CoA
- ModelSEED rxn22796 (RXN-12350.c; RXN4FS-6): 6'-hydroxyferuloyl-CoA = CoA + Scopoletin
- ModelSEED rxn33756 (RXN4FS-6; rxn1484_r): 6'-hydroxyferuloyl-CoA = CoA + Scopoletin
- ModelSEED rxn33832 (RXN4FS-6; rxn1484_x): 6'-hydroxyferuloyl-CoA = CoA + Scopoletin
